Pathway figure: Simplified diagram of the intrinsic and extrinsic apoptosis pathway
Paper: The Role of the SLC1A5 Transporter on Glutathione Homeostasis and Enterocyte Apoptosis in Chronic Treatment of Rats with Immunosuppressive Drugs. Tomasz Wawrowski, et al. Int J Mol Sci. 2025 Sep;26(17). PMC12428002, F1

Caption: Simplified diagram of the intrinsic and extrinsic apoptosis pathway. In the intrinsic pathway, ligands activate the death receptor, leading to the formation of the death-inducing signaling complex (DISC). Caspase 8 and caspase 3 are activated, leading to the activation of executive caspases, which initiate the process of apoptosis. In the extrinsic pathway, the apoptosis-activating factor causes inhibition of Bid and Bax proteins by Bcl-2 and p53 proteins. This leads to an increase in mitochondrial porosity, which results in the release of cytochrome c and activation of caspase 9 by the Apaf-1 protein. As a result, an apoptosome is formed, which activates effector caspases, leading to apoptosis
